Pathway: UDP-N-acetyl-alpha-D-glucosamine biosynthesis
Organism: Escherichia coli (strain K12 / MC4100 / BW2952)

Class: Nucleotide-sugar biosynthesis

Sub-pathway: N-acetyl-alpha-D-glucosamine 1-phosphate from alpha-D-glucosamine 6-phosphate (route II)
Step 2 of 2: Bifunctional protein GlmU, gene glmU (BWG_3421), UniProt C4ZZ08, EC 2.7.7.23, 2.3.1.157
  alpha-D-glucosamine 1-phosphate + acetyl-CoA = N-acetyl-alpha-D-glucosamine 1-phosphate + CoA + H(+) [RHEA:13725]
  N-acetyl-alpha-D-glucosamine 1-phosphate + UTP + H(+) = UDP-N-acetyl-alpha-D-glucosamine + diphosphate [RHEA:13509]
  Cofactors: Mg(2+)
  Location: Cytoplasm
  Evidence for the pathway: by sequence model

Sub-pathway: UDP-N-acetyl-alpha-D-glucosamine from N-acetyl-alpha-D-glucosamine 1-phosphate
Step 1 of 1: Bifunctional protein GlmU, gene glmU (BWG_3421), UniProt C4ZZ08, EC 2.7.7.23, 2.3.1.157
  alpha-D-glucosamine 1-phosphate + acetyl-CoA = N-acetyl-alpha-D-glucosamine 1-phosphate + CoA + H(+) [RHEA:13725]
  N-acetyl-alpha-D-glucosamine 1-phosphate + UTP + H(+) = UDP-N-acetyl-alpha-D-glucosamine + diphosphate [RHEA:13509]
  Cofactors: Mg(2+)
  Location: Cytoplasm
  Evidence for the pathway: by sequence model
